Ltc4s (MGI:MGI:107498)
Organism: Mus musculus
Type: Gene Ontology causal activity model

Annotated activities:
- Ltc4s has leukotriene-C4 synthase activity [PMID 8706658]
- Ltc4s has lipid binding [PMID 8706658]
- Ltc4s acts causally upstream of or within leukotriene metabolic process [PMID 8706658]